# IscR regulon

Organism: Vibrio shilonii AK1
Source: RegPrecise 3
Regulator type: Transcription factor
Regulation mode: activator (repressor)
Size: 10 genes in 3 operons
Method: comparative genomics reconstruction; positions are relative to the first gene's start codon

Regulated operons:
Operon nfuA
  Site: ATAACCTACAACTATACTCAGGTAT at 6 (score 4.6)
  nfuA (VSAK1_13428): NfuA Fe-S protein maturation
Operon iscR-iscS-iscU-iscA-hscB-hscA-fdx-yfhJ
  Sites: ATACCTGACTATTTTAGTCAAATAA at -91 (score 6.7); ATACTTGATTAAAATAGTCAGGTAT at -66 (score 7)
  iscR (VSAK1_12120): Iron-sulfur cluster regulator IscR
  iscS (VSAK1_12115): Cysteine desulfurase (EC 2.8.1.7), IscS subfamily
  iscU (VSAK1_12110): Iron-sulfur cluster assembly scaffold protein IscU
  iscA (VSAK1_12105): Iron binding protein IscA for iron-sulfur cluster assembly
  hscB (VSAK1_12100): Chaperone protein HscB
  hscA (VSAK1_12095): Chaperone protein HscA
  fdx (VSAK1_12090): ferredoxin, 2Fe-2S type, ISC system
  yfhJ (VSAK1_12085): putative Fe-S cluster assembly protein
Operon erpA
  Site: ATACTTGAACGAAGCAGTCAGGTAT at -169 (score 6.7)
  erpA (VSAK1_05110): ErpA, essential respiratory protein A / probable iron binding protein from the HesB_IscA_SufA family

Biological process: Iron-sulfur cluster biogenesis
Effector: Iron-sulfur cluster redox state
Regulator family: Rrf2
Regulator locus tag: VSAK1_12120
Regulog: IscR - Vibrionales
